Pathway figure: Mechanism of MiRNA responds to cold stress
Paper: Unraveling the signaling pathways of plant cold stress: current insights and future directions. Chen Peng, et al. Front Plant Sci. 2025;16(NA). PMC12505672, F2
Possible Homo sapiens genes, matched automatically to the figure's text: CCR1, TCP11

Caption: The mechanism of MiRNA responds to cold stress. When plants are subjected to cold stress, multiple miRNAs such as miR156, miR394, miR1320, and miR156 are activated. MiR156 regulates the expression of CBFs by targeting SPL9. Meanwhile, miR394 targets OsTCP21 and affects the production of ROS; MiR1320 targets OsERF096 and regulates the jasmonic acid (JA) signaling pathway. MiRNAs activate plant cold stress response mechanisms through multiple regulatory pathways, affecting plant cold tolerance
